Automatic matches of the figure's words to Homo sapiens gene names (unchecked): LRRK2, GSK3B, AP2A1, NSF, RDX, MSN, RAC1, ACTB, MARK2, CS

Caption: Pathway map for “LRRK2 in neurons in Parkinson’s disease”. Significant up-regulation of genes is denoted as up-pointing bars colored in red, and significant down-regulation of genes is denoted as down-pointing bars colored in blue. The height of the colored bar represents to the magnitude of the gene expression changes (fold change) between cases and controls.
Paper: Shared Molecular Signatures Across Neurodegenerative Diseases and Herpes Virus Infections Highlights Potential Mechanisms for Maladaptive Innate Immune Responses. Ana Caroline Costa Sa, et al. Sci Rep. 2019;9:8795. PMC6584587, F5
Pathway figure: Pathway map for “LRRK2 in neurons in Parkinson’s disease”
